MNXR101804: Sink na1

Reaction: Na(+) [side 1] = Na(+) [side 2]
Mass and charge balanced. Transport between compartments.
Compounds:
- Na(+) (MNXM27; chebi:29101), Na, charge 1, SMILES [Na+]
EC numbers: 7.2.4.5 (glutaconyl-CoA decarboxylase)

The same reaction in each source database:
- BiGG DM_na1_c (Sink na1): Sodium [model boundary] = Sodium [cytosol]
- BiGG DM_na1_g (Demand for Sodium, Golgi Apparatus): Sodium [model boundary] = Sodium [Golgi]
- BiGG DM_na1_h (DM na1): Sodium [model boundary] = Sodium [chloroplast]
- BiGG DM_na1_m (DM na1): Sodium [model boundary] = Sodium [mitochondrion]
- BiGG DM_na1_r (Demand for Sodium, Endoplasmic Reticulum): Sodium [model boundary] = Sodium [endoplasmic reticulum]
- BiGG DM_na1_x (Demand for Sodium, Peroxisomal): Sodium [model boundary] = Sodium [peroxisome]
- BiGG EX_na1_e (Sodium exchange): Sodium [model boundary] = Sodium [extracellular]
- BiGG NA1th (Voltage-sensitive Na+ channel, chloroplast): Sodium [chloroplast] = Sodium [cytosol]
- BiGG NA1tm (Voltage-sensitive Na+ channel, mitochondrial): Sodium [mitochondrion] = Sodium [cytosol]
- BiGG NAt (Sodium transport (uniport)): Sodium [cytosol] = Sodium [extracellular]
- BiGG NAtex (Sodium transport via diffusion (extracellular to periplasm)): Sodium [periplasm] = Sodium [extracellular]
- BiGG NAtx (Sodium transport via diffusion (perioxisome)): Sodium [peroxisome] = Sodium [cytosol]
- MetaCyc TRANS-RXN-189: Na+ [inside] <= Na+ [outside]
- MetaCyc TRANS-RXN-505: 2 Na+ [inside] => 2 Na+ [outside]
- Rhea 34963: Na(+)(in) = Na(+)(out)
- SABIO-RK 12962: Na+ [inside] <=> Na+ [outside]
- ModelSEED rxn08985 (sodium transport via diffusion (extracellular to periplasm); EX_na1_e; NAtex; TRANS-RXN-189.ce; Voltage-sensitive Na+ channel; sodium transport via diffusion): Na+ [inside] = Na+ [outside]
- ModelSEED rxn10899 (TRANS-RXN-189.ce; EX_na1_e; Voltage-sensitive Na+ channel; sodium transport via diffusion): Na+ [outside] = Na+ [inside]
- ModelSEED rxn34393 (Voltage-sensitive Na+ channel, chloroplast; EX_na1_e; R_NA1th; TRANS-RXN-189.ce; Voltage-sensitive Na+ channel; sodium transport via diffusion): Na+ [inside] = Na+ [outside]
- ModelSEED rxn34515 (Voltage-sensitive Na+ channel, mitochondrial; EX_na1_e; R_NA1tm; TRANS-RXN-189.ce; Voltage-sensitive Na+ channel; sodium transport via diffusion): Na+ [inside] = Na+ [outside]
- VMH NA1tex: Sodium [extracellular] => Sodium [periplasm]
- VMH NAt: Sodium [extracellular] => Sodium [cytosol]
- VMH NAtx: Sodium [cytosol] => Sodium [peroxisome]
